probable chemotaxis protein (PA3349)

Organism: Pseudomonas aeruginosa PAO1
Location: Cytoplasmic
General function: phosphorelay signal transduction system, chemotaxis, signal transduction
Specific function: signal transducer activity

Gene Ontology:
Component: intracellular
Function: signal transducer activity
Process: phosphorelay signal transduction system; chemotaxis; signal transduction